adra2a (ZFIN:ZDB-GENE-021010-1)
Organism: Danio rerio
Type: Gene Ontology causal activity model

Annotated activities:
- adra2a has alpha2-adrenergic receptor activity [sequence similarity: PMID 12949138]
- adra2a acts causally upstream of or within G protein-coupled receptor signaling pathway [sequence similarity: PMID 12949138]
Other statements:
- adra2a (located in plasma membrane) [sequence similarity: PMID 12949138]